Organism: Zymomonas mobilis subsp. mobilis (strain ATCC 31821 / ZM4 / CP4)

Sub-pathway: sulfite from sulfate
Step 1 of 3: Sulfate adenylyltransferase subunit 2, gene cysD (ZMO0005), UniProt Q5NRM5, EC 2.7.7.4
  sulfate + ATP + H(+) = adenosine 5'-phosphosulfate + diphosphate [RHEA:18133]
  Function: With CysN forms the ATP sulfurylase (ATPS) that catalyzes the adenylation of sulfate producing adenosine 5'-phosphosulfate (APS) and diphosphate, the first enzymatic step in sulfur assimilation pathway. APS synthesis involves the formation of a high-energy phosphoric-sulfuric acid anhydride bond driven by GTP hydrolysis by CysN coupled to ATP hydrolysis by CysD.
  Evidence for the pathway: by sequence model
Step 3 of 3: Phosphoadenosine 5'-phosphosulfate reductase, gene cysH (ZMO0007), UniProt Q5NRM3, EC 1.8.4.8
  [thioredoxin]-disulfide + sulfite + adenosine 3',5'-bisphosphate + 2 H(+) = [thioredoxin]-dithiol + 3'-phosphoadenylyl sulfate [RHEA:11724]
  Location: Cytoplasm
  Evidence for the pathway: by sequence model

Sub-pathway: hydrogen sulfide from sulfite (NADPH route)
Step 1 of 1: Sulfite reductase [NADPH] hemoprotein beta-component, gene cysI (ZMO0008), UniProt Q5NRM2, EC 1.8.1.2
  hydrogen sulfide + 3 NADP(+) + 3 H2O = sulfite + 3 NADPH + 4 H(+) [RHEA:13801]
  Cofactors: siroheme, [4Fe-4S] cluster
  Function: Component of the sulfite reductase complex that catalyzes the 6-electron reduction of sulfite to sulfide. This is one of several activities required for the biosynthesis of L-cysteine from sulfate.
  Evidence for the pathway: by sequence model
Step 1 of 1: Sulfite reductase [NADPH] flavoprotein alpha-component, gene cysJ (ZMO0009), UniProt Q5NRM1, EC 1.8.1.2
  hydrogen sulfide + 3 NADP(+) + 3 H2O = sulfite + 3 NADPH + 4 H(+) [RHEA:13801]
  Cofactors: FAD, FMN
  Function: Component of the sulfite reductase complex that catalyzes the 6-electron reduction of sulfite to sulfide. This is one of several activities required for the biosynthesis of L-cysteine from sulfate. The flavoprotein component catalyzes the electron flow from NADPH -> FAD -> FMN to the hemoprotein component.
  Evidence for the pathway: by sequence model

Pathway: hydrogen sulfide biosynthesis (sulfur metabolism) in Zymomonas mobilis subsp. mobilis (strain ATCC 31821 / ZM4 / CP4).
